Curated chemical-gene interactions, Comparative Toxicogenomics Database
Organism: Sus scrofa

Effects on cell and tissue processes:
- the compound inhibits the reaction [15-Hydroxy-11 alpha,9 alpha-(epoxymethano)prosta-5,13-dienoic Acid results in decreased vasodilation], in Coronary Vessels (PMID 25576686)

Compound: Sulfobromophthalein (MeSH D013448)
